SPATA22 (Homo sapiens): relations recorded in Comparative Toxicogenomics Database

SPATA22 is affected by aflatoxin B1 [PMID 27153756]; benzo[a]pyrene [PMID 27901495]; trichostatin A [PMID 24935251]; valproic acid [PMID 23179753, 24383497, 25192806, 25979313, 29154799]; vorinostat [PMID 27188386].